NAD and NADP cofactor biosynthesis global

Functional roles, each with the reactions it catalyses.

NAD kinase (EC 2.7.1.23)
  ATP + NAD <=> NADP + ADP + H+ (rxn00077)
  NAD + TTP <=> NADP + H+ + dTDP (rxn10060)
NAD(P) transhydrogenase alpha subunit (EC 1.6.1.2)
  NAD + NADPH <=> NADH + NADP (rxn00083)
  NADH [inside] + NADP [inside] + 2 H+ [outside] <=> NAD [inside] + NADPH [inside] + 2 H+ [inside] (rxn10125)
NAD(P) transhydrogenase subunit beta (EC 1.6.1.2)
  NAD + NADPH <=> NADH + NADP (rxn00083)
  NADH [inside] + NADP [inside] + 2 H+ [outside] <=> NAD [inside] + NADPH [inside] + 2 H+ [inside] (rxn10125)
Soluble pyridine nucleotide transhydrogenase (EC 1.6.1.1)
  NAD + NADPH <=> NADH + NADP (rxn00083)
  NADH [inside] + NADP [inside] + 2 H+ [outside] <=> NAD [inside] + NADPH [inside] + 2 H+ [inside] (rxn10125)
Glutamine amidotransferase chain of NAD synthetase
  H2O + L-Glutamine => NH3 + L-Glutamate (rxn00189)
  H2O + ATP + L-Glutamine + Deamido-NAD <=> NAD + PPi + AMP + L-Glutamate + H+ (rxn00190)
Indoleamine 2,3-dioxygenase (EC 1.13.11.52)
  O2 + L-Tryptophan => N-Formylkynurenine (rxn00478)
Tryptophan 2,3-dioxygenase (EC 1.13.11.11)
  O2 + L-Tryptophan => N-Formylkynurenine (rxn00478)
Kynurenine formamidase (EC 3.5.1.9)
  H2O + N-Formylkynurenine => Formate + H+ + L-Kynurenine (rxn01437)
Kynurenine formamidase, bacterial (EC 3.5.1.9)
  H2O + N-Formylkynurenine => Formate + H+ + L-Kynurenine (rxn01437)
Kynurenine 3-monooxygenase (EC 1.14.13.9)
  NADPH + O2 + H+ + L-Kynurenine => H2O + NADP + 3-Hydroxy-L-kynurenine (rxn01438)
Kynureninase (EC 3.7.1.3)
  H2O + 3-Hydroxy-L-kynurenine => L-Alanine + H+ + 3-Hydroxyanthranilate (rxn01930)
3-hydroxyanthranilate 3,4-dioxygenase (EC 1.13.11.6)
  O2 + 3-Hydroxyanthranilate => 2-Amino-3-carboxymuconate semialdehyde (rxn01927)
  2-Amino-3-carboxymuconate semialdehyde => H2O + H+ + Quinolinate (rxn02989)
Quinolinate phosphoribosyltransferase [decarboxylating] (EC 2.4.2.19)
  CO2 + PPi + Nicotinate ribonucleotide <=> 2 H+ + PRPP + Quinolinate (rxn02402)
Nicotinate phosphoribosyltransferase (EC 2.4.2.11)
  PPi + Nicotinate ribonucleotide <=> H+ + PRPP + Niacin (rxn01265)
Nicotinamidase (EC 3.5.1.19)
  H2O + Nicotinamide <=> NH3 + Niacin (rxn00938)
ADP-ribose pyrophosphatase (EC 3.6.1.13)
  H2O + ADPribose => AMP + 2 H+ + ribose-5-phosphate (rxn00775)
Nicotinate-nucleotide adenylyltransferase (EC 2.7.7.18)
  ATP + H+ + Nicotinate ribonucleotide <=> PPi + Deamido-NAD (rxn02155)
NAD synthetase (EC 6.3.1.5)
  ATP + NH3 + Deamido-NAD <=> NAD + PPi + AMP + H+ (rxn00138)
Isochorismatase (EC 3.3.2.1)
  H2O + Isochorismate => Pyruvate + 2,3-Dihydroxy-2,3-dihydrobenzoate (rxn02177)
DNA ligase (EC 6.5.1.2)
  (nothing) <=> DNA replication (rxn13783)
Nicotinamide-nucleotide adenylyltransferase (EC 2.7.7.1)
  ATP + H+ + Nicotinamide ribonucleotide <=> NAD + PPi (rxn00105)
Nicotinamide-nucleotide adenylyltransferase, NadM family (EC 2.7.7.1)
  ATP + H+ + Nicotinamide ribonucleotide <=> NAD + PPi (rxn00105)
Nicotinamide-nucleotide adenylyltransferase, NadR family (EC 2.7.7.1)
  ATP + H+ + Nicotinamide ribonucleotide <=> NAD + PPi (rxn00105)
L-aspartate oxidase (EC 1.4.3.16)
  H2O + O2 + L-Aspartate => NH3 + H2O2 + Oxaloacetate (rxn00262)
  O2 + L-Aspartate => H2O2 + Iminoaspartate (rxn00338)
Quinolinate synthetase (EC 4.1.99.-)
  Glycerone-phosphate + Iminoaspartate => 2 H2O + Phosphate + H+ + Quinolinate (rxn02988)
Nicotinamide phosphoribosyltransferase (EC 2.4.2.12)
  PPi + Nicotinamide ribonucleotide <=> H+ + PRPP + Nicotinamide (rxn00941)
N-Ribosylnicotinamide phosphorylase (EC 2.4.2.1)
  Phosphate + N-Ribosylnicotinamide <=> H+ + Nicotinamide + Ribose 1-phosphate (rxn01646)
NMN phosphatase (EC 3.1.3.5)
  H2O + Nicotinamide ribonucleotide <=> Phosphate + N-Ribosylnicotinamide (rxn01670)
Ribosylnicotinamide kinase (EC 2.7.1.22)
  ATP + N-Ribosylnicotinamide <=> ADP + H+ + Nicotinamide ribonucleotide (rxn01671)
Ribosylnicotinamide kinase, eukaryotic (EC 2.7.1.22)
  ATP + N-Ribosylnicotinamide <=> ADP + H+ + Nicotinamide ribonucleotide (rxn01671)
Ribosyl nicotinamide transporter, PnuC-like
  Nicotinamide ribonucleotide [outside] <=> Nicotinamide ribonucleotide [inside] (rxn10181)
L-Aspartate dehydrogenase (EC 1.4.1.21)
  NADPH + H+ + Iminoaspartate => NADP + L-Aspartate (rxn05117)
  NADH + H+ + Iminoaspartate => NAD + L-Aspartate (rxn05119)

Class: Cofactors, Vitamins, Prosthetic Groups, Pigments > NAD and NADP